Bioenergetic Evolution Explains Prevalence of Low Nephron Number at Birth: Risk Factor for CKD
Bioenergetic Evolution Explains Prevalence of Low Nephron Number at Birth: Risk Factor for CKD. Robert L. Chevalier. Kidney360. 2020 Aug 27;1(8):863-879. PMC8815749, F5

Mediated by the placenta, maternal energy balance regulates metabolic pathways in the fetal kidney, determined by the activity of AMPK and mTOR. Whereas AMPK activates catabolic pathways, mTORC1 activates anabolic pathways. Once activated by stressors such as hypoxia and nutrient restriction, AMPK restores energy homeostasis, reducing energy consumption by inhibiting mTORC1, and phosphorylating substrates such as PGC1α that stimulate mitochondrial biogenesis. mTORC1 is a nutrient sensor activated by growth factors, amino acids, glucose, and oxidative stress. mTORC1 coactivates the master regulator of mitochondrial biogenesis, PGC1α, and transcription of mitochondrial genes (). Mitochondrial biogenesis, regulated by PGC1α, requires a balance between fission, fusion, and mitophagy (removal of defective mitochondria from cells by autophagy). Mitochondria determine whether cells respond to stress in an adaptive or suicidal manner: metabolic cues regulate activation of cell death pathways by acting on nutrient sensors (,). In response to nutritional deprivation, AMPK also activates autophagy, ensuring survival of organs whose energy supply cannot be interrupted. The importance of the mTOR pathway in nephrogenesis was revealed by marked reduction in nephron number in mice with conditional knockout of mTOR in nephron progenitor cells (). More dramatic was the demonstration of a 25% increase in nephron number in mice with conditional knockout of one allele of the tuberous sclerosis gene, tsc1, which codes for hamartin, a protein that complexes with tuberin, thereby inhibiting mTORC1 (). HIF-1 triggers a switch from oxidative phosphorylation (OXPHOS) to anaerobic conditions and reduces oxygen consumption in mitochondria by suppressing biogenesis and activating mitophagy (). Nephron progenitor cells subjected to a hypoxic environment undergo glycolytic metabolism favoring cell proliferation, whereas higher oxygen environment favors OXPHOS metabolism and nephron differentiation driven by progenitor cell maturation in response to VHL-driven HIF-1 suppression (). Inhibition of glycolysis enhances Wnt/β catenin signaling, leading to increased nephrogenesis (). Atg1, autophagy-related 1; Dnmt, DNA methyltransferase; Tsc1, tuberous sclerosis 1; ULK1, Unc-51–like autophagy activating kinase; VHL, von Hippel–Lindau tumor suppressor; Wnt, Wingless int-1.

Automatic matches of the figure's words to Homo sapiens gene names (unchecked): ULK1, TSC1, MTOR, DNMT1, VHL
Automatic matches of the figure's words to Mus musculus gene names (unchecked): Ulk1, Tsc1, Mtor, Dnmt1, Vhl
